MNXR130304: NADH peroxidase

Reaction: NADH + 2,5-Dimethyl-1,4-benzoquinone + H(+) = compound 0069549 + NAD(+)
Mass and charge balanced.
Compounds:
- NADH (MNXM10; chebi:57945), C21H27N7O14P2, charge -2, SMILES NC(=O)C1=CN([C@@H]2O[C@H](COP(=O)([O-])OP(=O)([O-])OC[C@H]3O[C@@H](N4C=NC5=C4N=CN=C5N)[C@H](O)[C@@H]3O)[C@@H](O)[C@H]2O)C=CC1
- 2,5-Dimethyl-1,4-benzoquinone (MNXM164087; sabiorkM:25621), C8H8O2, charge 0, SMILES CC1=CC(=O)C(C)=CC1=O
- H(+) (MNXM1; mnx:PROTON), H, charge 1, SMILES [H+]
- compound 0069549 (MNXM165643; envipathM:650babc9-9d68-4b73-9332-11972ca26f7b/compound/da9e5a89-7d46-4f53-b3fc-2c94e6f372fe), C8H10O2, charge 0, SMILES CC1=CC(O)=C(C)C=C1O
- NAD(+) (MNXM8; chebi:57540), C21H26N7O14P2, charge -1, SMILES NC(=O)C1=CC=C[N+]([C@@H]2O[C@H](COP(=O)([O-])OP(=O)([O-])OC[C@H]3O[C@@H](N4C=NC5=C4N=CN=C5N)[C@H](O)[C@@H]3O)[C@@H](O)[C@H]2O)=C1
EC numbers: 1.11.1.1 (NADH peroxidase)

The same reaction in each source database:
- SABIO-RK 11193: NADH + H+ + 2,5-Dimethyl-1,4-benzoquinone = NAD+ + 2,5-Dimethylhydroquinone
